MNXR130082: [protein-PII] uridylyltransferase

Reaction: CTP + [Protein-PII] = diphosphate + Cytidyl-[protein-PII]
Not balanced or not checked.
Compounds:
- CTP (MNXM1103718; chebi:37563), C9H12N3O14P3, charge -4, SMILES NC1=NC(=O)N([C@@H]2O[C@H](COP(=O)([O-])OP(=O)([O-])OP(=O)([O-])[O-])[C@@H](O)[C@H]2O)C=C1
- [Protein-PII] (MNXM96161; keggC:C05250), C10H10N2O3*2, charge 0, SMILES [*]NC(=O)[C@H](CC1=CC=C(O)C=C1)NC([*])=O
- diphosphate (MNXM11; chebi:33019), HO7P2, charge -3, SMILES [H]OP(=O)([O-])OP(=O)([O-])[O-]
- Cytidyl-[protein-PII] (MNXM167507; sabiorkM:25902)
EC numbers: 2.7.7.59 ([protein-PII] uridylyltransferase)

The same reaction in each source database:
- SABIO-RK 10830: CTP + [Protein-PII] = Diphosphate + Cytidyl-[protein-PII]
